A biochemical reaction

## Equation
Narbomycin + 2 Reduced ferredoxin + 2 H+ + Oxygen <=> Neopikromycin + 2 Oxidized ferredoxin + H2O

## Compounds
H2O (C00001, H2O)
Oxygen (C00007, O2)
H+ (C00080, H)
Reduced ferredoxin (C00138)
Oxidized ferredoxin (C00139)
Narbomycin (C11998, C28H47NO7)
Neopikromycin (C20739, C28H47NO8)

## Substrate-product pairs
Narbomycin / Neopikromycin (RC01525)

## Pathways
Biosynthesis of 12-, 14- and 16-membered macrolides (map00522)
Biosynthesis of secondary metabolites (map01110)

Name of this reaction: narbomycin,reduced ferredoxin:oxygen oxidoreductase (neopikromycin-forming)
KEGG reaction R10626

## Enzymes
pikromycin synthase (EC 1.14.15.33)
Transferred to 1.14.15.33 (EC 1.14.13.185)

## Orthologs
pikromycin synthase (pikC, CYP107L, K16006)

## Cross-references
RHEA: 40534
